chpt1, choline phosphotransferase 1 (Danio rerio)

Lipid-related gene in the LIPID MAPS Proteome Database (LMP011541). Gene ID 322605. UniProt Q7ZW02.

Synonyms: sycp3; fd50f07; wu:fb67a04; wu:fd50f07
Alternate names: cholinephosphotransferase 1; synaptonemal complex protein 3; diacylglycerol cholinephosphotransferase 1
EC Number: 2.7.8.2
Catalytic Activity: CDP-choline + 1,2-diacyl-sn-glycerol = CMP + a phosphatidylcholine.
Cofactor: Name=Mg(2+); Xref=ChEBI:CHEBI:18420; Evidence={ECO:0000250}; Name=Mn(2+); Xref=ChEBI:CHEBI:29035; Evidence={ECO:0000250};
Function: Catalyzes phosphatidylcholine biosynthesis from CDP- choline. It thereby plays a central role in the formation and maintenance of vesicular membranes (By similarity). {ECO:0000250}.
Pathway: Phospholipid metabolism; phosphatidylcholine biosynthesis; phosphatidylcholine from phosphocholine: step 2/2.
Similarity: Belongs to the CDP-alcohol phosphatidyltransferase class-I family. {ECO:0000305}.
Subcellular Location: Golgi apparatus membrane {ECO:0000250}; Multi-pass membrane protein {ECO:0000250}.
KEGG pathways: Ether lipid metabolism; Glycerophospholipid metabolism
Reactome pathways: Synthesis of PC
GO function: diacylglycerol cholinephosphotransferase activity (IEA); metal ion binding (IEA)
GO component: Golgi apparatus (IEA); integral component of membrane (IEA)
Domains: CDP-alcohol phosphatidyltransferase; Choline/ethanolamine phosphotransferase